Increase, Liver steatosis leads to Increase, Reactive oxygen species
Key event relationship 1695, AOP-Wiki
Upstream event: Increase, Liver steatosis
Downstream event: Increase, Reactive oxygen species

Part of:
- Inhibition of fatty acid beta oxidation leading to nonalcoholic steatohepatitis (NASH) (AOP 213)